alpha-D-Man-(1->2)-alpha-D-Man-(1->2)-beta-D-Man-(1->3)-GlcNAc-PP-undecaprenol (cpd47235) in ModelSEED biochemistry

formula C81H133NO27P2, charge -2, mass 1614.88; SMILES CC(=O)N[C@H]1[C@@H](OP(=O)([O-])OP(=O)([O-])OC/C=C(/C)CC/C=C(/C)CC/C=C(/C)CC/C=C(/C)CC/C=C(/C)CC/C=C(/C)CC/C=C(/C)CC/C=C(/C)CC/C=C(\C)CC/C=C(\C)CCC=C(C)C)O[C@H](CO)[C@@H](O)[C@@H]1O[C@@H]1O[C@H](CO)[C@@H](O)[C@H](O)[C@@H]1O[C@H]1O[C@H](CO)[C@@H](O)[C@H](O)[C@@H]1O[C@H]1O[C@H](CO)[C@@H](O)[C@H](O)[C@@H]1O; InChIKey GZRRFGKRKAJNNZ-VEAGPLJDSA-L

Synonyms: alpha-D-mannosyl-(1->2)-alpha-D-mannosyl-(1->2)-beta-D-mannosyl-(1->3)-N-acetyl-alpha-D-glucosaminyl-diphospho-ditrans,octacis-undecaprenol

MetaCyc CPD-23760

Formed in:
- H+ [outside] + alpha-D-Man-(1->2)-alpha-D-Man-(1->2)-beta-D-Man-(1->3)-GlcNAc-PP-undecaprenol [inside] <=> H+ [inside] + alpha-D-Man-(1->2)-alpha-D-Man-(1->2)-beta-D-Man-(1->3)-GlcNAc-PP-undecaprenol [outside] (rxn59308)
- GDP-mannose + alpha-D-Man-(1->2)-beta-D-Man-(1->3)-GlcNAc-PP-undecaprenol <=> GDP + H+ + alpha-D-Man-(1->2)-alpha-D-Man-(1->2)-beta-D-Man-(1->3)-GlcNAc-PP-undecaprenol (rxn60261)
Consumed in:
- beta-D-glucosyl ditrans,octacis-undecaprenyl phosphate + alpha-D-Man-(1->2)-alpha-D-Man-(1->2)-beta-D-Man-(1->3)-GlcNAc-PP-undecaprenol <=> H+ + di-trans,poly-cis-Undecaprenyl phosphate + alpha-D-Man-(1->2)-alpha-D-Man-(1->2)-[alpha-D-Glc-(1->3))]-beta-D-Man-(1->3)-alpha-D-GlcNAc-PP-Und (rxn57241)
- beta-D-glucosyl ditrans,octacis-undecaprenyl phosphate + alpha-D-Man-(1->2)-alpha-D-Man-(1->2)-beta-D-Man-(1->3)-GlcNAc-PP-undecaprenol <=> H+ + di-trans,poly-cis-Undecaprenyl phosphate + alpha-D-Man-(1->2)-[alpha-D-Glc-(1->4)]-alpha-D-Man-(1->2)-beta-D-Man-(1->3)-alpha-D-GlcNAc-PP-undecaprenol (rxn58911)
- beta-D-glucosyl ditrans,octacis-undecaprenyl phosphate + alpha-D-Man-(1->2)-alpha-D-Man-(1->2)-beta-D-Man-(1->3)-GlcNAc-PP-undecaprenol <=> H+ + di-trans,poly-cis-Undecaprenyl phosphate + alpha-D-Man-(1->2)-alpha-D-Man-(1->2)-beta-D-Man-(1->3)-[alpha-D-Glc-(1->6)-]-alpha-D-GlcNAc-PP-undecaprenol (rxn58924)
- 2 alpha-D-Man-(1->2)-alpha-D-Man-(1->2)-beta-D-Man-(1->3)-GlcNAc-PP-undecaprenol <=> H+ + Bactoprenyl diphosphate + Salmonella enterica serotype O:6,14 O antigen (rxn59379)
- GDP-mannose + alpha-D-Man-(1->2)-alpha-D-Man-(1->2)-beta-D-Man-(1->3)-GlcNAc-PP-undecaprenol <=> GDP + H+ + beta-D-Man-(1->2)-alpha-D-Man-(1->2)-alpha-D-Man-(1->2)-beta-D-Man-(1->3)-GlcNAc-PP-undecaprenol (rxn59497)